Curated chemical-gene interactions, Comparative Toxicogenomics Database (part 6 of 8)
Organism: Homo sapiens

- the compound inhibits the reaction [NPC1 protein results in increased secretion of Daunorubicin] (PMID 16174794)
- [the compound co-treated with Estradiol] results in increased expression of NPPA mRNA (PMID 18692832)
- [Estradiol co-treated with the compound] results in increased expression of NPTX2 mRNA (PMID 20660070)
- [the compound co-treated with Estradiol] results in increased expression of NPTX2 mRNA (PMID 17404688)
- the compound binds to and results in increased activity of NR1I2 protein (PMID 16054614)
- [the compound co-treated with NR1I2 protein] results in increased expression of UGT1A1 mRNA (PMID 18098064)
- [Estradiol co-treated with the compound] inhibits the reaction [6-(4-chlorophenyl)imidazo(2,1-b)(1,3)thiazole-5-carbaldehyde O-(3,4-dichlorobenzyl)oxime results in increased activity of NR1I3 protein] (PMID 21768169)
- NR1I3 mutant form inhibits the reaction [the compound inhibits the reaction [6-(4-chlorophenyl)imidazo(2,1-b)(1,3)thiazole-5-carbaldehyde O-(3,4-dichlorobenzyl)oxime results in decreased expression of SREBF1 mRNA]] (PMID 21768169)
- NR1I3 mutant form inhibits the reaction [the compound inhibits the reaction [Phenobarbital results in decreased expression of SREBF1 mRNA]] (PMID 21768169)
- [the compound co-treated with Estradiol] inhibits the reaction [Phenobarbital results in increased activity of NR1I3 protein] (PMID 21768169)
- the compound inhibits the reaction [Phenobarbital results in increased activity of NR1I3 protein] (PMID 21768169)
- [Hydrocortisone co-treated with the compound] results in increased expression of NR3C1 mRNA (PMID 25056680)
- NR3C1 protein inhibits the reaction [[the compound co-treated with 8-Bromo Cyclic Adenosine Monophosphate co-treated with Estradiol] results in increased expression of ZNF486 mRNA] (PMID 23275455)
- NR3C1 protein promotes the reaction [[the compound co-treated with 8-Bromo Cyclic Adenosine Monophosphate co-treated with Estradiol] results in increased expression of WNT4 mRNA] (PMID 23275455)
- the compound binds to and results in increased activity of NR3C1 protein (PMID 18060946)
- [the compound co-treated with 8-Bromo Cyclic Adenosine Monophosphate co-treated with Estradiol] results in decreased expression of NR3C1 protein (PMID 23275455)
- [the compound co-treated with 8-Bromo Cyclic Adenosine Monophosphate] results in decreased expression of NR3C1 mRNA (PMID 23275455)
- [the compound co-treated with 8-Bromo Cyclic Adenosine Monophosphate co-treated with Estradiol] results in increased expression of NR3C2 protein (PMID 23275455)
- [the compound co-treated with 8-Bromo Cyclic Adenosine Monophosphate] results in increased expression of NR3C2 mRNA (PMID 23275455)
- NR5A1 protein results in increased abundance of the compound (PMID 20045459)
- [Estradiol co-treated with the compound] results in decreased expression of NRP1 mRNA (PMID 20660070)
- [Estradiol co-treated with the compound] results in increased expression of NRXN3 mRNA (PMID 20660070)
- [the compound co-treated with Estradiol] results in increased expression of NSG1 mRNA (PMID 17404688)
- [Estradiol co-treated with the compound] results in increased expression of NTRK3 mRNA (PMID 20660070)
- the compound inhibits the reaction [Estradiol results in increased expression of NTS mRNA] (PMID 21795739)
- [the compound co-treated with Estradiol] results in decreased expression of NUDT6 mRNA (PMID 17404688)
- TGFB1 protein promotes the reaction [the compound results in increased expression of OAS1 mRNA] (PMID 21768398)
- [Estradiol co-treated with the compound] results in increased expression of OGFOD1 mRNA (PMID 20660070)
- [Estradiol co-treated with the compound] results in decreased expression of OLFML1 mRNA (PMID 20660070)
- [Estradiol co-treated with the compound] results in increased expression of OLFML3 mRNA (PMID 20660070)
- [Estradiol co-treated with the compound] results in increased expression of OPRK1 mRNA (PMID 20660070)
- [the compound co-treated with Estradiol] results in decreased expression of ORM1 mRNA (PMID 17404688)
- the compound inhibits the reaction [Warfarin binds to ORM1 protein alternative form] (PMID 8946472)
- the compound inhibits the reaction [Imipramine binds to ORM2 protein alternative form] (PMID 8946472)
- [Estradiol co-treated with the compound] results in increased expression of OSBPL11 mRNA (PMID 20660070)
- [the compound co-treated with Estradiol] results in increased expression of OSBPL11 mRNA (PMID 17404688)
- the compound inhibits the reaction [Estradiol results in increased expression of OSR2 mRNA] (PMID 21795739)
- [Estradiol co-treated with the compound] results in increased expression of OTULINL mRNA (PMID 20660070)
- the compound inhibits the reaction [Estradiol results in increased expression of OVGP1 protein] (PMID 15501902)
- [Estradiol co-treated with the compound] results in increased expression of P2RY14 mRNA (PMID 20660070)
- [the compound co-treated with Estradiol] results in increased expression of P2RY14 mRNA (PMID 17404688)
- [Estradiol co-treated with the compound] results in increased expression of P3H2 mRNA (PMID 20660070)
- [Estradiol co-treated with the compound] results in decreased expression of PAEP mRNA (PMID 20660070)
- [Estradiol co-treated with the compound] results in increased expression of PAEP mRNA (PMID 23029392)
- PAEP protein modified form results in increased abundance of the compound (PMID 15852231)
- PAEP protein modified form results in increased metabolism of the compound (PMID 17649829)
- PAEP protein results in increased abundance of the compound (PMID 15852231)
- [Estradiol co-treated with the compound] results in decreased expression of PAG1 mRNA (PMID 20660070)
- [Estradiol co-treated with the compound] results in decreased expression of PALMD mRNA (PMID 20660070)
- [Estradiol co-treated with the compound] results in increased expression of PAPPA mRNA (PMID 20660070)
- [Estradiol co-treated with the compound] results in decreased expression of PAPSS2 mRNA (PMID 20660070)
- [the compound co-treated with Estradiol] results in increased expression of PAX5 mRNA (PMID 17404688)
- [the compound co-treated with Estradiol] results in decreased expression of PBX1 mRNA (PMID 17404688)
- [Estradiol co-treated with the compound] results in decreased expression of PCDH18 mRNA (PMID 20660070)
- [Estradiol co-treated with the compound] results in decreased expression of PCDH7 mRNA (PMID 20660070)
- [Estradiol co-treated with the compound] results in increased expression of PCDH9 mRNA (PMID 20660070)
- [the compound co-treated with Estradiol] results in decreased expression of PCDHGC3 mRNA (PMID 17404688)
- [the compound co-treated with Estradiol] inhibits the reaction [6-(4-chlorophenyl)imidazo(2,1-b)(1,3)thiazole-5-carbaldehyde O-(3,4-dichlorobenzyl)oxime results in decreased expression of PCK1 mRNA] (PMID 21768169)
- [the compound co-treated with Estradiol] inhibits the reaction [Phenobarbital results in decreased expression of PCK1 mRNA] (PMID 21768169)
- the compound inhibits the reaction [6-(4-chlorophenyl)imidazo(2,1-b)(1,3)thiazole-5-carbaldehyde O-(3,4-dichlorobenzyl)oxime results in decreased expression of PCK1 mRNA] (PMID 21768169)
- the compound inhibits the reaction [Phenobarbital results in decreased expression of PCK1 mRNA] (PMID 21768169)
- [Estradiol co-treated with the compound] results in increased expression of PCSK5 mRNA (PMID 20660070)
- [Estradiol co-treated with the compound] results in increased expression of PCSK6 mRNA (PMID 20660070)
- [the compound co-treated with Estradiol] results in increased expression of PCSK6 mRNA (PMID 17404688)
- [the compound co-treated with Estradiol] results in decreased expression of PDGFA mRNA (PMID 17404688)
- [Estradiol co-treated with the compound] results in decreased expression of PDGFB mRNA (PMID 20660070)
- [the compound co-treated with Estradiol] results in decreased expression of PDGFB mRNA (PMID 17404688)
- the compound promotes the reaction [Imatinib Mesylate results in decreased expression of PDGFRA protein] (PMID 17614352)
- the compound promotes the reaction [Imatinib Mesylate results in decreased expression of PDGFRA protein modified form] (PMID 17614352)
- [the compound results in increased secretion of [VEGFA protein binds to VEGFA protein]] which results in increased phosphorylation of PDGFRA protein (PMID 16888808)
- [the compound co-treated with Estradiol] results in increased expression of PDGFRB mRNA (PMID 18692832)
- [the compound co-treated with Estradiol] results in decreased expression of PDPK1 mRNA (PMID 17404688)
- [Estradiol co-treated with the compound] results in increased expression of PDPN mRNA (PMID 20660070)
- [Estradiol co-treated with the compound] results in increased expression of PDZD2 mRNA (PMID 20660070)
- [the compound co-treated with Estradiol] results in increased expression of PDZD2 mRNA (PMID 17404688)
- [Estradiol co-treated with the compound] results in increased expression of PELO mRNA (PMID 20660070)
- [Estradiol co-treated with the compound] results in increased expression of PEMT mRNA (PMID 20660070)
- Mifepristone inhibits the reaction [the compound results in increased expression of PER1 mRNA] (PMID 20096720)
- [the compound co-treated with Estradiol] results in decreased expression of PFAS mRNA (PMID 17404688)
- [Estradiol co-treated with the compound] results in decreased expression of PGAP1 mRNA (PMID 20660070)
- [the compound co-treated with Estradiol] results in increased expression of PGBD5 mRNA (PMID 17404688)
- [Estradiol co-treated with the compound] results in decreased expression of PGM2L1 mRNA (PMID 20660070)
- 1-hydroxypyrene inhibits the reaction [the compound binds to PGR protein] (PMID 9144411)
- 2,2-(2-chlorophenyl-4'-chlorophenyl)-1,1-dichloroethene inhibits the reaction [the compound binds to PGR protein] (PMID 14579009)
- 2,2-(2-chlorophenyl-4'-chlorophenyl)-1,1-dichloroethene inhibits the reaction [the compound results in increased expression of PGR protein] (PMID 18262749)
- 4-hydroxy-2',3',4'-5'-tetrachlorobiphenyl inhibits the reaction [the compound binds to PGR protein] (PMID 9144411)
- 4-hydroxy-2',4',6'-trichlorobiphenyl inhibits the reaction [the compound binds to PGR protein] (PMID 9144411)
- 6-hydroxychrysene inhibits the reaction [the compound binds to PGR protein] (PMID 9144411)
- [8-Bromo Cyclic Adenosine Monophosphate co-treated with the compound co-treated with Estradiol] affects the expression of and affects the phosphorylation of PGR protein (PMID 23275455)
- alachlor inhibits the reaction [the compound binds to PGR protein] (PMID 14579009)
- Aldicarb inhibits the reaction [the compound results in increased activity of PGR protein] (PMID 9126867)
- Aldrin inhibits the reaction [the compound binds to PGR protein] (PMID 14579009)
- Apigenin inhibits the reaction [the compound binds to PGR protein] (PMID 14579009)
- bendiocarb inhibits the reaction [the compound results in increased activity of PGR protein] (PMID 9126867)
- biochanin A inhibits the reaction [the compound binds to PGR protein] (PMID 14579009)
- bisphenol AF inhibits the reaction [the compound binds to PGR protein] (PMID 31195007)
- bisphenol A inhibits the reaction [the compound binds to PGR protein] (PMID 14579009)
- bisphenol B inhibits the reaction [the compound binds to PGR protein] (PMID 31195007)
- bisphenol Z inhibits the reaction [the compound binds to PGR protein] (PMID 31195007)
- Butylated Hydroxyanisole inhibits the reaction [the compound binds to PGR protein] (PMID 14579009)
- Carbaryl inhibits the reaction [the compound results in increased activity of PGR protein] (PMID 9126867)
- Chlordecone inhibits the reaction [the compound binds to PGR protein] (PMID 14579009)
- Chlorpyrifos inhibits the reaction [the compound binds to PGR protein] (PMID 31889325)
- Chlorpyrifos metabolite inhibits the reaction [the compound binds to PGR protein] (PMID 31889325)
- Coal Ash inhibits the reaction [the compound results in increased activity of PGR protein] (PMID 16198674)
- DDT inhibits the reaction [the compound binds to PGR protein] (PMID 14579009)
- DDT inhibits the reaction [the compound results in increased expression of PGR protein] (PMID 18262749)
- Dichlorodiphenyl Dichloroethylene inhibits the reaction [the compound binds to PGR protein] (PMID 14579009)
- Dichlorodiphenyl Dichloroethylene inhibits the reaction [the compound results in increased expression of PGR protein] (PMID 18262749)
- Endosulfan inhibits the reaction [the compound binds to PGR protein] (PMID 14579009)
- Endosulfan inhibits the reaction [the compound results in increased expression of PGR protein] (PMID 18262749)
- Estradiol promotes the reaction [the compound binds to PGR protein] (PMID 8812239)
- fenvalerate inhibits the reaction [the compound results in increased expression of PGR protein] (PMID 16326432)
- Hexachlorocyclohexane inhibits the reaction [the compound binds to PGR protein] (PMID 14579009)
- Industrial Waste inhibits the reaction [the compound results in increased expression of PGR protein] (PMID 18262749)
- kaempferol inhibits the reaction [the compound binds to PGR protein] (PMID 14579009)
- Methomyl inhibits the reaction [the compound results in increased activity of PGR protein] (PMID 9126867)
- Methoxychlor inhibits the reaction [the compound binds to PGR protein] (PMID 14579009)
- Mifepristone inhibits the reaction [the compound results in increased expression of PGR protein] (PMID 18262749)
- Mifepristone promotes the reaction [the compound affects the expression of PGR mRNA] (PMID 22414680)
- Mitotane inhibits the reaction [the compound binds to PGR protein] (PMID 14579009)
- nonachlor inhibits the reaction [the compound binds to PGR protein] (PMID 14579009)
- nonylphenol inhibits the reaction [the compound binds to PGR protein] (PMID 14579009)
- nonylphenol inhibits the reaction [the compound results in increased expression of PGR protein] (PMID 18262749)
- O,O-diethyl O-3,5,6-trichloro-2-pyridyl phosphate inhibits the reaction [the compound binds to PGR protein] (PMID 31889325)
- o,p'-DDT inhibits the reaction [the compound binds to PGR protein] (PMID 14579009)
- o,p'-DDT inhibits the reaction [the compound results in increased expression of PGR protein] (PMID 18262749)
- oxamyl inhibits the reaction [the compound results in increased activity of PGR protein] (PMID 9126867)
- Particulate Matter inhibits the reaction [the compound results in increased activity of PGR protein] (PMID 16198674)
- Permethrin inhibits the reaction [the compound results in increased expression of PGR protein] (PMID 16326432)
- Pesticides inhibits the reaction [the compound results in increased expression of PGR mRNA] (PMID 29248852)
- PGR protein affects the reaction [the compound results in increased expression of TRIM22 mRNA] (PMID 37009741)
- phthalic acid analog inhibits the reaction [the compound binds to PGR protein] (PMID 14579009)
- the compound binds to and results in increased activity of PGR protein (PMID 15189034, 1544902, 18060946)
- [the compound co-treated with 1-hydroxypyrene] results in decreased expression of PGR mRNA (PMID 9144411)
- [the compound co-treated with 4-hydroxy-2',3',4'-5'-tetrachlorobiphenyl] results in decreased expression of PGR mRNA (PMID 9144411)
- [the compound co-treated with 4-hydroxy-2',4',6'-trichlorobiphenyl] results in decreased expression of PGR mRNA (PMID 9144411)
- [the compound co-treated with 6-hydroxychrysene] results in decreased expression of PGR mRNA (PMID 9144411)
- [the compound co-treated with Endosulfan] results in decreased expression of PGR mRNA (PMID 9144411)
- [the compound co-treated with Hexachlorocyclohexane] results in decreased expression of PGR mRNA (PMID 9144411)
- the compound inhibits the reaction [Estradiol results in increased expression of PGR mRNA] (PMID 21795739)
- Propoxur inhibits the reaction [the compound results in increased activity of PGR protein] (PMID 9126867)
- Soil Pollutants inhibits the reaction [the compound results in increased expression of PGR mRNA] (PMID 29248852)
- Soot inhibits the reaction [the compound results in increased activity of PGR protein] (PMID 16198674)
- Toxaphene inhibits the reaction [the compound binds to PGR protein] (PMID 14579009)
- Vehicle Emissions inhibits the reaction [the compound results in increased activity of PGR protein] (PMID 16198674)
- vinclozolin inhibits the reaction [the compound binds to PGR protein] (PMID 14579009)
- vinclozolin inhibits the reaction [the compound results in increased expression of PGR protein] (PMID 18262749)
- zearalenol promotes the reaction [the compound binds to and results in increased activity of PGR protein] (PMID 21803136)
- Zearalenone inhibits the reaction [the compound binds to and results in increased activity of PGR protein] (PMID 21803136)
- ZNF366 protein inhibits the reaction [the compound results in increased activity of PGR protein] (PMID 20008677)
- [Estradiol co-treated with the compound] results in increased expression of PHACTR3 mRNA (PMID 20660070)
- [Estradiol co-treated with the compound] results in decreased expression of PHLDA1 mRNA (PMID 20660070)
- [Estradiol co-treated with the compound] results in increased expression of PI15 mRNA (PMID 20660070)
- [Estradiol co-treated with the compound] results in increased expression of PID1 mRNA (PMID 20660070)
- [the compound co-treated with Estradiol] results in increased expression of PID1 mRNA (PMID 17404688)
- [Estradiol co-treated with the compound] results in decreased expression of PIEZO2 mRNA (PMID 20660070)
- [Estradiol co-treated with the compound] results in decreased expression of PIM1 mRNA (PMID 20660070)
- Mifepristone promotes the reaction [the compound affects the expression of PIM1 mRNA] (PMID 22414680)
- [Estradiol co-treated with the compound] results in increased expression of PIP5K1B mRNA (PMID 20660070)
- [Estradiol co-treated with the compound] results in increased expression of PKHD1L1 mRNA (PMID 20660070)
- [the compound co-treated with Estradiol] results in decreased expression of PKIA mRNA (PMID 17404688)
- [Estradiol co-treated with the compound] results in decreased expression of PLAU mRNA (PMID 20660070)
- [the compound co-treated with Estradiol] results in decreased expression of PLAU mRNA (PMID 17404688)
- [Estradiol co-treated with the compound] results in decreased expression of PLAUR mRNA (PMID 20660070)
- [Estradiol co-treated with the compound] results in increased expression of PLCE1 mRNA (PMID 20660070)
- [the compound co-treated with Estradiol] results in decreased expression of PLEK2 mRNA (PMID 17404688)
- [Estradiol co-treated with the compound] results in decreased expression of PLEKHO1 mRNA (PMID 20660070)
- [Estradiol co-treated with the compound] results in decreased expression of PLK2 mRNA (PMID 20660070)
- [Estradiol co-treated with the compound] results in increased expression of PLLP mRNA (PMID 20660070)
- [Estradiol co-treated with the compound] results in increased expression of PLSCR4 mRNA (PMID 20660070)
- [Estradiol co-treated with the compound] results in decreased expression of PMAIP1 mRNA (PMID 20660070)
- [Estradiol co-treated with the compound] results in decreased expression of PMEPA1 mRNA (PMID 20660070)
- [Estradiol co-treated with the compound] results in decreased expression of PNMA8A mRNA (PMID 20660070)
- [Estradiol co-treated with the compound] results in decreased expression of PNRC2 mRNA (PMID 21453500)
- [the compound co-treated with Estradiol] results in decreased expression of POLR2J mRNA (PMID 17404688)
- Melatonin inhibits the reaction [POMC protein results in increased abundance of the compound] (PMID 21332028)
- POMC protein results in increased abundance of the compound (PMID 21332028)
- [Estradiol co-treated with the compound] results in decreased expression of PORCN mRNA (PMID 20660070)
- [the compound co-treated with Estradiol] results in increased expression of POU5F1 mRNA (PMID 17404688)
- [the compound co-treated with Estradiol] results in increased expression of PPARGC1A mRNA (PMID 17404688)
- PPFIBP2 gene SNP affects the susceptibility to the compound (PMID 25622337)
- [the compound co-treated with Estradiol] results in decreased expression of PPFIBP2 mRNA (PMID 17404688)
- [Estradiol co-treated with the compound] results in decreased expression of PPP1R14A mRNA (PMID 20660070)
- [Estradiol co-treated with the compound] results in increased expression of PPP1R14C mRNA (PMID 20660070)
- [the compound co-treated with Estradiol] results in decreased expression of PPP1R16B mRNA (PMID 17404688)
- [Estradiol co-treated with the compound] results in decreased expression of PRAG1 mRNA (PMID 20660070)
- [the compound co-treated with Estradiol] results in decreased expression of PRAME mRNA (PMID 17404688)
- [Estradiol co-treated with the compound] results in increased expression of PRKCQ mRNA (PMID 20660070)
- [the compound co-treated with Estradiol] results in increased expression of PRKX mRNA (PMID 17404688)
- Copper inhibits the reaction [[the compound co-treated with Estrogens] results in increased secretion of PRL protein] (PMID 32004626)
- [Cyclic AMP co-treated with Estradiol co-treated with the compound] results in increased expression of PRL mRNA (PMID 32446389)
- [Estradiol co-treated with the compound] results in increased expression of PRL mRNA (PMID 22064387)
- [Estradiol co-treated with the compound] results in increased secretion of PRL protein (PMID 20074812)
- Lead inhibits the reaction [[the compound co-treated with Estrogens] results in increased secretion of PRL protein] (PMID 32004626)
- PRL promoter mutant form affects the reaction [[the compound co-treated with Estradiol] results in increased expression of PRL mRNA] (PMID 17187171, 17187171)
- PRL protein results in decreased abundance of the compound (PMID 12650681)
- [the compound co-treated with Estradiol] results in increased expression of PRL mRNA (PMID 17187171)
- [the compound co-treated with Estrogens] results in increased secretion of PRL protein (PMID 32004626)
- the compound promotes the reaction [8-Bromo Cyclic Adenosine Monophosphate results in increased expression of PRL mRNA] (PMID 23275455)
- the compound promotes the reaction [Triclosan results in increased secretion of PRL protein] (PMID 26604029)
- [Estradiol co-treated with the compound] results in decreased expression of PRLR mRNA (PMID 20660070)
- [the compound co-treated with Estradiol] affects the expression of PRMT7 mRNA (PMID 17404688)
- PROK1 protein affects the susceptibility to the compound (PMID 21546446)
- [Estradiol co-treated with the compound] results in increased expression of PRR15L mRNA (PMID 20660070)
- [the compound co-treated with Estradiol] results in increased expression of PRUNE2 mRNA (PMID 17404688)
- [Estradiol co-treated with the compound] results in increased expression of PSAT1 mRNA (PMID 20660070)
- [Estradiol co-treated with the compound] results in decreased expression of PSD3 mRNA (PMID 20660070)
- [Estradiol co-treated with the compound] results in decreased expression of PTGR1 mRNA (PMID 20660070)
- [Estradiol co-treated with the compound] results in increased expression of PTGS1 mRNA (PMID 20660070)
- [the compound co-treated with Estradiol] results in increased expression of PTGS1 mRNA (PMID 17404688)
- [Estradiol co-treated with the compound] results in decreased expression of PTGS2 mRNA (PMID 20660070)
- [the compound co-treated with Estradiol] results in increased expression of PTGS2 mRNA (PMID 17404688)
- [the compound co-treated with Estradiol] results in decreased expression of PTH2R mRNA (PMID 17404688)
- [the compound co-treated with Estradiol] results in decreased expression of PTHLH mRNA (PMID 17404688)
- [Estradiol co-treated with the compound] results in increased expression of PTPRJ mRNA (PMID 20660070)
- [the compound co-treated with Estradiol] results in increased expression of PTPRR mRNA (PMID 17404688)
- [the compound co-treated with Estradiol] results in decreased expression of QPCT mRNA (PMID 17404688)
- [the compound co-treated with Estradiol] results in decreased expression of RAB15 mRNA (PMID 17404688)
- [Estradiol co-treated with the compound] results in decreased expression of RAB31 mRNA (PMID 20660070)
- [Estradiol co-treated with the compound] results in decreased expression of RAC2 mRNA (PMID 20660070)
- [Estradiol co-treated with the compound] results in increased expression of RAI1 mRNA (PMID 21453500)
- [Estradiol co-treated with the compound] results in decreased expression of RAI14 mRNA (PMID 20660070)
- [the compound co-treated with Estradiol] results in decreased expression of RARRES1 mRNA (PMID 17404688)
- [Estradiol co-treated with the compound] results in increased expression of RASD1 mRNA (PMID 20660070)
- [Estradiol co-treated with the compound] results in decreased expression of RASGRP1 mRNA (PMID 20660070)
- Mifepristone promotes the reaction [the compound affects the expression of RASGRP1 mRNA] (PMID 22414680)
- [the compound co-treated with Estradiol] results in decreased expression of RASL12 mRNA (PMID 17404688)
- [Estradiol co-treated with the compound] results in increased expression of RASSF4 mRNA (PMID 20660070)
- the compound inhibits the reaction [Estradiol results in increased expression of RASSF9 mRNA] (PMID 21795739)
- [the compound co-treated with Estradiol] results in decreased expression of RBBP6 mRNA (PMID 17404688)
- [Estradiol co-treated with the compound] results in decreased expression of RBBP8 mRNA (PMID 20660070)
- [Estradiol co-treated with the compound] results in increased expression of RBMS3 mRNA (PMID 20660070)
- [Estradiol co-treated with the compound] results in decreased expression of RBP1 mRNA (PMID 20660070)
- [the compound co-treated with Estradiol] results in increased expression of RBP4 mRNA (PMID 17404688)
- [Estradiol co-treated with the compound] results in decreased expression of RECK mRNA (PMID 20660070)
- the compound inhibits the reaction [Lipopolysaccharides affects the localization of RELA protein] (PMID 15358673)
- the compound inhibits the reaction [Lipopolysaccharides results in increased activity of RELA protein] (PMID 22615136)
- [Estradiol co-treated with the compound] results in decreased expression of RETREG1 mRNA (PMID 20660070)
- [the compound co-treated with Estradiol] results in increased expression of RETREG1 mRNA (PMID 17404688)
- [Estradiol co-treated with the compound] results in increased expression of REV3L mRNA (PMID 20660070)
- [Estradiol co-treated with the compound] results in increased expression of RFLNB mRNA (PMID 20660070)
- [the compound co-treated with Estradiol] results in increased expression of RGCC mRNA (PMID 17404688)
- [Estradiol co-treated with the compound] results in increased expression of RGS2 mRNA (PMID 20660070)
- [the compound co-treated with Estradiol] results in increased expression of RGS2 mRNA (PMID 17404688)
- [Estradiol co-treated with the compound] results in decreased expression of RGS3 mRNA (PMID 20660070)
- [the compound co-treated with Estradiol] results in decreased expression of RGS3 mRNA (PMID 17404688)
- [the compound co-treated with Estradiol] results in decreased expression of RGS4 mRNA (PMID 17404688)

Compound: Progesterone (MeSH D011374)
